Gar1 (MGI:MGI:1930948)
GO-CAM causal activity model. Organism: Mus musculus.

Annotated activities:
- Gar1 has snoRNA binding [sequence orthology: PMID 11074001]
Other statements:
- Gar1 (located in dense fibrillar component) [sequence orthology: PMID 11074001]